MNXR170583: reaction in the MetaNetX namespace

Reaction: 5'-deoxyadenosine (MNXM1103313) + H(+) (MNXM1) + L-methionine (MNXM738804) + a 7(1)-hydroxybacteriochlorophyllide d (MNXM742271) = S-adenosyl-L-methionine (MNXM1363767) + a bacteriochlorophyllide d (MNXM740728) + H2O (WATER)
Mass and charge balanced.

The same reaction in each source database:
- Rhea 55816: a bacteriochlorophyllide d + S-adenosyl-L-methionine + H2O = a 7(1)-hydroxybacteriochlorophyllide d + 5'-deoxyadenosine + L-methionine + H(+)
